A human signalling or metabolic network element (an asterisk marks a variant)

[Definition]
Norepinephrine -> ADRB -> GNAS -> ADCY

[Steps]
(1) Norepinephrine (L-Noradrenaline) activates ADRB (ADRB1, ADRB2).
(2) ADRB activates GNAS.
(3) GNAS activates ADCY (ADCY1, ADCY2, ADCY3, ADCY4, ADCY5, ADCY6, ADCY7, ADCY8, ADCY9).

[Metabolites]
* L-Noradrenaline (C00547)

[Genes]
* ADRB1; adrenoceptor beta 1 (GeneID 153)
* ADRB2; adrenoceptor beta 2 (GeneID 154)
* GNAS; GNAS complex locus (GeneID 2778)
* ADCY1; adenylate cyclase 1 (GeneID 107)
* ADCY2; adenylate cyclase 2 (GeneID 108)
* ADCY3; adenylate cyclase 3 (GeneID 109)
* ADCY4; adenylate cyclase 4 (GeneID 196883)
* ADCY5; adenylate cyclase 5 (GeneID 111)
* ADCY6; adenylate cyclase 6 (GeneID 112)
* ADCY7; adenylate cyclase 7 (GeneID 113)
* ADCY8; adenylate cyclase 8 (GeneID 114)
* ADCY9; adenylate cyclase 9 (GeneID 115)

Name of this network: Norepinephrine-ADRB-GNAS signaling pathway
KEGG network element N01904, Homo sapiens
Type: Reference

[Network maps]
* Neuroactive ligand signaling (nt06544)

[Pathways]
* Neuroactive ligand signaling (hsa04082)

[References]
* Ranjbar-Slamloo Y and Fazlali Z. Dopamine and Noradrenaline in the Brain; Overlapping or Dissociate Functions? Front Mol Neurosci 12:334 (2019) doi:10.3389/fnmol.2019.00334
* Chhatar S and Lal G. Role of adrenergic receptor signalling in neuroimmune communication. Curr Res Immunol 2:202-217 (2021) doi:10.1016/j.crimmu.2021.11.001
